DCR2 (SGD:S000004353)
GO-CAM causal activity model. Organism: Saccharomyces cerevisiae S288C.

Annotated activities:
- DCR2 has hydrolase activity, acting on ester bonds [PMID 15590836]
- DCR2 acts in negative regulation of endoplasmic reticulum unfolded protein response [PMID 16990850]
- DCR2 acts in traversing start control point of mitotic cell cycle [PMID 15590836]
- DCR2 has phosphoprotein phosphatase activity; input SIC1 [PMID 17673172]
- DCR2 has phosphoprotein phosphatase activity; input IRE1 [PMID 16990850]
Other statements:
- DCR2 (located in fungal-type vacuole) [PMID 26928762]